Reaction: Phosphatidylinositol(20:5(5Z,8Z,11Z,14Z,17Z)/16:0) (MNXM1093621) + ATP (MNXM3) = 1-Phosphatidyl-1D-myo-inositol 3-phosphate(20:5(5Z,8Z,11Z,14Z,17Z)/16:0) (MNXM1093641) + ADP (MNXM40333)
Not balanced or not checked.

The same reaction in each source database:
- BiGG: ADP C10H12N5O10P2 + H+ + 1-Phosphatidyl-1D-myo-inositol 3-phosphate(20:5(5Z,8Z,11Z,14Z,17Z)/16:0) = ATP C10H12N5O13P3 + Phosphatidylinositol(20:5(5Z,8Z,11Z,14Z,17Z)/16:0)

Names: Phosphatidylinositol 3-kinase (20:5(5Z,8Z,11Z,14Z,17Z)/16:0)

Source identifiers: BiGG PIP3K_EPA_PALM_c
MetaNetX MNXR160756
